Organism: Bacillus subtilis subsp. subtilis str. 168
Source: Abasy Atlas
Method: natural decomposition of the regulatory network into locally independent modules

Genes:
- kipA: kipi antagonist
- kipI: kinase A inhibitor
- kipR: IclR family transcriptional regulator
- lipC: spore germination lipase LipC
- ycsF: hypothetical protein
- ycsG: membrane protein
- ycsI: hypothetical protein

Regulatory module: Module M38: lipid metabolic process
Enriched processes: lipid metabolic process (GO:0006629, q = 4.6e-02)
